OPLAH (Homo sapiens): relations recorded in KEGG
The pairs below are inferred automatically from reactions and complexes. Any citations are for those, not for the pair itself.

OPLAH catalyses a step that precedes the step catalysed by AASS; ABAT [PMID 21651516]; ACY1; AGXT; ALDH18A1; ALDH4A1; BCAT2; EARS2 [PMID 21651516]; FPGS [PMID 1409616, 8662720, 9516961, 9751079, 10777604, 21651516]; FTCD; GAD1 [PMID 1924293, 8088791, 9516961, 9751079, 10673368, 14691540 and 3 more]; GAD2 [PMID 1924293, 8088791, 9516961, 9751079, 10673368, 14691540 and 3 more]; GFPT1; GLS; GLUD2; GLUL [PMID 8551033, 9359847, 9516961, 9751079, 16267323, 18005987 and 2 more]; GMPS; GNPDA2; GOT2; IL4I1; KYAT1 [PMID 8908429, 9751079, 10559215, 10756023]; NADSYN1; NAGS [PMID 7126172, 21651516]; OAT; PFAS.
OPLAH catalyses a step that precedes the step catalysed by PSAT1 [PMID 9516961, 9751079, 12633500, 21651516]; TAT.